Organism: Homo sapiens
EC: 4.2.1.109
Specific function: Catalyzes the dehydration of methylthioribulose-1-phosphate (MTRu-1-P) into 2,3-diketo-5-methylthiopentyl-1-phosphate (DK-MTP-1-P). Functions in the methionine salvage pathway, which plays a key role in cancer, apoptosis, microbial proliferation and inflammation. May inhibit the CASP1-related inflammatory response (pyroptosis), the CASP9-dependent apoptotic pathway and the cytochrome c-dependent and APAF1-mediated cell death.

## Reactions
reaction R07392 (experimental data)

## Pathways
Cysteine and methionine metabolism (map00270); L-methionine biosynthesis via salvage pathway

## Associated metabolites
5-Methylthioribulose 1-phosphate; 5-(Methylthio)-2,3-dioxopentyl phosphate; Water

## Gene Ontology
Biological process: L-methionine salvage from methylthioadenosine; polyamine metabolic process; negative regulation of apoptotic process; apoptotic process
Cellular component: cytosol
Molecular function: metal ion binding; methylthioribulose 1-phosphate dehydratase activity

Protein: Methylthioribulose-1-phosphate dehydratase (gene APIP, UniProt Q96GX9, HMDBP11841, locus 11p13); also called MTRu-1-P dehydratase, APAF1-interacting protein, hAPIP